MNXR118399: 6,7-dihydropteridine reductase

Reaction: NADH (MNXM10) + an N10-formyl-7,8-dihydrofolate (MNXM1101068) = an N10-formyltetrahydrofolate (MNXM8615) + NAD(+) (MNXM8)
Not balanced or not checked.
Compounds:
- NADH (MNXM10; chebi:57945), C21H27N7O14P2, charge -2, SMILES NC(=O)C1=CN([C@@H]2O[C@H](COP(=O)([O-])OP(=O)([O-])OC[C@H]3O[C@@H](N4C=NC5=C4N=CN=C5N)[C@H](O)[C@@H]3O)[C@@H](O)[C@H]2O)C=CC1
- an N10-formyl-7,8-dihydrofolate (MNXM1101068; metacycM:10-FORMYL-DIHYDROFOLATE-GLU-N), C20H19N7O6*, charge -1, SMILES [*]C(=O)CC[C@H](NC(=O)C1=CC=C(N(C=O)CC2=NC3=C(N=C(N)NC3=O)NC2)C=C1)C(=O)[O-]
- an N10-formyltetrahydrofolate (MNXM8615; metacycM:FORMYL-THF-GLU-N), C20H21N7O6*, charge -1, SMILES [*]C(=O)CC[C@H](NC(=O)C1=CC=C(N(C=O)C[C@H]2CNC3=C(N2)C(=O)NC(N)=N3)C=C1)C(=O)[O-]
- NAD(+) (MNXM8; chebi:57540), C21H26N7O14P2, charge -1, SMILES NC(=O)C1=CC=C[N+]([C@@H]2O[C@H](COP(=O)([O-])OP(=O)([O-])OC[C@H]3O[C@@H](N4C=NC5=C4N=CN=C5N)[C@H](O)[C@@H]3O)[C@@H](O)[C@H]2O)=C1
EC numbers: 1.5.1.34 (6,7-dihydropteridine reductase)

The same reaction in each source database:
- MetaCyc RXN-13909: an N10-formyltetrahydrofolate + NAD+ <= an N10-formyl-7,8-dihydrofolate + NADH + H+
- ModelSEED rxn41879: NAD + FORMYL-THF-GLU-N = NADH + H+ + 10-FORMYL-DIHYDROFOLATE-GLU-N
